superpathway of benzoxazinoid glucosides biosynthesis

Organisms with evidence: Zea mays, Coix lacryma-jobi, Triticum aestivum, Zea mays
Source: PlantCyc 17.0

Reactions in order:
1. S-adenosyl-L-methionine + DIBOA-β-D-glucoside => H+ + 4-O-methyl-DIBOA-glucoside + S-adenosyl-L-homocysteine (EC 2.1.1; RXN-12795)
   no enzyme is linked to this step in the database
2. S-adenosyl-L-methionine + DIMBOA-β-D-glucoside => H+ + HMDBOA-glucoside + S-adenosyl-L-homocysteine (EC 2.1.1; RXN-7061)
   enzyme: DIMBOA-Glc 4-O-methyltransferase [Triticum aestivum], gene not recorded; inhibited by Zn2+, Mn2+, DIBOA-β-D-glucoside, S-adenosyl-L-homocysteine, Cu2+; evidence: PMID 12359519. Note: DIMBOA-Glc 4-O-methyltransferase was purified from extracts of jasmonic acid-treated wheat leaves with a purification factor of 95-fold and 1.44% yield of enzyme activity. The pH optimum for the purified enzyme was at 7.5, with 50% activity at pH 6.5 and 8.5. The activity of the enzyme is sensitive to cations: completely inhibited in the presence of 5 mM Mn2+, Cu2+ or Zn2+; 5 mM Mg2+ and Ca2+ resulted in 18 and 24% inhibition, respectively; while 5 mM Na+ and K+ did not affect enzyme activity. DIBOA-Glc was also shown to be a substrate for the enzyme, leading to the production of 4-O-methyl-DIBOA-glucoside.
[8-O-methylated benzoxazinoid glucoside biosynthesis]
3. DIMBOA-β-D-glucoside + 2-oxoglutarate + dioxygen => TRIMBOA-β-D-glucoside + succinate + CO2 (EC 1.14.11; RXN-20783)
   no enzyme is linked to this step in the database
4. S-adenosyl-L-methionine + TRIMBOA-β-D-glucoside => S-adenosyl-L-homocysteine + DIM2BOA-β-D-glucoside + H+ (EC 2.1.1; RXN-20781)
   no enzyme is linked to this step in the database
5. S-adenosyl-L-methionine + DIM2BOA-β-D-glucoside => S-adenosyl-L-homocysteine + HDM2BOA-glucoside + H+ (EC 2.1.1; RXN-20782)
   no enzyme is linked to this step in the database
[DIMBOA-glucoside biosynthesis]
6. DIBOA-β-D-glucoside + dioxygen + 2-oxoglutarate => TRIBOA-β-D-glucoside + succinate + CO2 (EC 1.14.11.59; RXN-6685)
   enzyme: 2-oxoglutarate-dependent dioxygenase [Zea mays], encoded by Bx6; evidence: PMID 12620350. Note: Maize mutants having a disrupted Bx6 gene no longer accumulate DIMBOA and instead show elevated amounts of DIBOA. This gene is thought to encode a 2-oxoglutarate-dependent dioxygenase responsible for the C-7 hydroxylation of DIBOA into TRIBOA. The exact nature of the substrate for this enzyme, however, remains to be confirmed. At the time of this review, this enzyme has not been purified and no enzymatic information is yet available.
7. S-adenosyl-L-methionine + TRIBOA-β-D-glucoside => DIMBOA-β-D-glucoside + S-adenosyl-L-homocysteine + H+ (EC 2.1.1.241; RXN-6687)
   enzyme: TRIBOA O-methylase [Zea mays], encoded by bx7
   enzyme: TRIBOA-glucoside methyltransferase [Zea mays], encoded by Bx7; evidence: PMID 18192444. Note: TRIBOA-β-D-glucoside was used as substrate to purify the putative O-methyltransferase that catalyzes the last step in benzoxazinoid biosynthesis of maize. Analysis of individual active fractions on SDS-PAGE gels revealed a band with a molecular mass of about 40 kD. The protein was purified from the band and subjected to amino-acid sequencing. The sequence was used to identify the Bx7 gene. The protein belongs to the family of class II OMTs, and is predominantly expressed in the maize seedling. The gene was cloned and expressed in E. coli as a His-tagged protein, and the recombinant protein was purified to homogeneity. The only substance that served as a substrate for the purified protein was TRIBOA-β-D-glucoside.
[DIBOA-glucoside biosynthesis]
8. (1S,2R)-1-C-(indol-3-yl)glycerol 3-phosphate <=> indole + D-glyceraldehyde 3-phosphate (EC 4.1.2.8; RXN0-2381)
   enzyme: tryptophan synthase, alpha subunit [Arabidopsis thaliana], encoded by AT3G54640
   enzyme: indole-3-glycerol phosphate lyase [Zea mays], encoded by Bx1; evidence: PMID 11556781. Note: The indole-3-glycerol phosphate lyase (BX1) encoded by the maize gene Bx1 catalyses the same reaction (cleavage of indole-3-glycerol phosphate (IGP)) as the maize indole-3-glycerol phosphate lyase (IGL) encoded by gene Igl. This protein is related in structure to the α-subunit of tryptophan synthase (TS) but does not appear to require activation by a β-subunit to cleave IGP and form free indole. Kinetic analysis of purified BX1 showed that this homomeric protein, expressed in E.coli is about 30-fold more efficient at cleaving IGP than the E.coli TS α2β2 heterotetramer.
   enzyme: Indole-3-glycerol phosphate lyase [Zea mays], encoded by Igl; evidence: PMID 15724970, 11556781. Note: The indole-3-glycerol phosphate lyase (IGL) encoded by the maize gene Igl catalyses the same reaction as the maize indole-3-glycerol phosphate lyase (BX1) encoded by gene Bx1. The production of this protein appears to be regulated by volicitin, an elicitor present in the oral secretions of insect herbivores that trigger production of volatile compounds in response to herbivore damage. The induction of Igl expression was shown to parallel emission of free indole from the whole plant, suggesting that the indole produced by the action of IGL does not lead to the production of DIMBOA but rather to the release of free indole. The homomeric protein has been purified and was shown to be 3-fold more efficient in catalyzing indole-3-glycerol cleavage than the E.coli TS α2β2 heterotetramer.
   enzyme: tryptophan synthase, alpha subunit [Arabidopsis thaliana], encoded by AT4G02610; located in chloroplast; evidence: PMID 7476868, 1840915. Note: The Arabidopsis tryptophan synthase, like all other characterized tryptophan synthases, is composed of an alpha and a beta subunit. The alpha subunit catalyzes the conversion of indole-3-glycerolphosphate to indole, and the beta subunit catalyzes the formation of tryptophan from indole and serine. At least one functional gene encoding the alpha subunit, TSA1, has been cloned by functional complementation of an E. coli mutant. On the other hand, there are two closely related genes encoding the beta subunit, TSB1 and TSB2. TSB1 is the predominantly expressed, whose mRNA accounts for 90% of the TSB transcripts. A TSB1 mutant was shown lost about 90% of tryptophan synthase beta subunit activity.
9. indole + dioxygen + a reduced [NADPH-hemoprotein reductase] => indolin-2-one + an oxidized [NADPH-hemoprotein reductase] + H2O (EC 1.14.14.153; RXN-6681)
   enzyme: indole monooxygenase [Zea mays], encoded by Bx2; located in endoplasmic reticulum membrane; evidence: PMID 9235894. Note: The maize Bx2 gene encodes a cytochrome P-450-dependent monooxygenase with indole monooxygenase activity (BX2). The activity of this protein was tested using microsomal fractions isolated from transgenic yeast strains expressing maize Bx2. This protein was also shown to catalyze the conversion of indole into indolin-2-one. To date this protein has not been purified to homogeneity.
10. indolin-2-one + dioxygen + a reduced [NADPH-hemoprotein reductase] => 3-hydroxyindolin-2-one + an oxidized [NADPH-hemoprotein reductase] + H2O (EC 1.14.14.157; RXN-6682)
   enzyme: indolin-2-one monooxygenase [Zea mays], encoded by Bx3; evidence: PMID 9235894, 10385992. Note: The maize Bx3 gene encodes a cytochrome P-450-dependent monooxygenase with indolin-2-one monooxygenase activity (BX3). The activity of this protein was tested using microsomal fractions isolated from transgenic yeast strains expressing maize Bx3. This protein was also shown to catalyze the conversion of benzoxazin-3-one into HBOA. To date this protein has not been purified to homogeneity.
11. 3-hydroxyindolin-2-one + dioxygen + a reduced [NADPH-hemoprotein reductase] => HBOA + an oxidized [NADPH-hemoprotein reductase] + H2O (EC 1.14.14.109; RXN-6683)
   enzyme: 3-hydroxyindolin-2-one monooxygenase [Zea mays], encoded by Bx4; evidence: PMID 9235894. Note: The maize Bx4 gene encodes a cytochrome P-450-dependent monooxygenase with 3-hydroxyindolin-2-one monooxygenase activity (BX4). The activity of this protein was tested using microsomal fractions isolated from transgenic yeast strains expressing maize Bx4. The conversion of 3-hydroxyindolin-2-one into HBOA requires an unusual ring expansion whose formation mechanism is yet unknown. To date this protein has not been purified to homogeneity.
12. HBOA + dioxygen + a reduced [NADPH-hemoprotein reductase] => DIBOA + an oxidized [NADPH-hemoprotein reductase] + H2O + H+ (EC 1.14.14.110; RXN-6684)
   enzyme: HBOA monooxygenase [Zea mays], encoded by Bx5; evidence: PMID 9235894, 10385992. Note: The maize Bx5 gene encodes a cytochrome P-450-dependent monooxygenase with HBOA monooxygenase activity (BX4). The activity of this protein was tested using microsomal fractions isolated from transgenic yeast strains expressing maize Bx4 where the conversion of HBOA into DIBOA was demonstrated. The presence of a C7-methoxy group was shown to be detrimental to BX5 activity. Indeed the naturally occuring HMBOA compound cannot be converted to DIMBOA by BX5. It has therefore been postulated that HMBOA might represent a side product of the DIMBOA pathway. To date this protein has not been purified to homogeneity.
13. UDP-α-D-glucose + DIBOA => DIBOA-β-D-glucoside + UDP (EC 2.4.1.202; RXN-7021)
   enzyme: DIBOA UDP-glucosyltransferase [Zea mays], encoded by Bx8; evidence: PMID 11851909. Note: The Zea mays Bx8 gene found in the Bx gene cluster of the short arm of chromosome 4 near Bx1 and Bx2 encodes a benzoxazinoid glucosyltransferase catalyzing the glucosylation of DIBOA and DIMBOA into DIBOA-Glc and DIMBOA-Glc, respectively. This enzyme was heterologously expressed in E.coli and Arabidopsis plants. It was shown in the latter to confer resistance to the toxic effects of exogenously applied DIBOA and DIMBOA. The Bx8 gene was shown to be expressed both in the shoot and root of maize seedlings, unlike genes Bx1-Bx5 which are expressed in only in shoots [PMID 11851909, 7823905].

Genes (12): Bx6, bx7, Bx7, AT3G54640, Bx1, Igl, AT4G02610, Bx2, Bx3, Bx4, Bx5, Bx8

Identifier: PWY-4161
Pathway class: Secondary Metabolite Biosynthesis
Sub-pathways: 8-O-methylated benzoxazinoid glucoside biosynthesis; DIMBOA-glucoside biosynthesis; DIBOA-glucoside biosynthesis
Expected taxonomic range: Magnoliopsida
References: PMID 11556781, 10385992, 12620350, 9235894, 18192444

Summary:
General Background The cyclic hydroxamic acids DIBOA and DIMBOA are secondary metabolites found predominantly in Gramineae such as many barley species (Hordeum spp), wheat (Triticum aestivum) or maize (Zea mays). These compounds, a group of phytoanticipins also known as benzoxazinoids, play an important role in the natural defense mechanisms of cereals against pests such as insects, pathogenic fungi and bacteria. The synthesis of benzoxazinoids starts with the cleavage of indole-3-glycerol phosphate which releases indole. Indole can be used by maize plants as a volatile compound which in conjunction with several terpenoids form cocktails of volatile products used in parasitic defense [PMID 11556781]. Additionally, indole is further catabolized in the DIBOA/DIMBOA pathway by a series of cytochrome P450-dependent monooxygenases to form DIBOA which is further converted to DIMBOA in a two-step hydroxylation/methylation at position C7 [PMID 12620350]. DIBOA is the main hydroxamic acid in barley, whereas DIMBOA is the predominant form in wheat and maize. Key Notes on the Enzymes: The proteins catalyzing the many steps of the DIMBOA pathway have been found in maize to be encoded by a cluster of genes on chromosome 4 (Bx1 to Bx8). Most of those genes have been confirmed to be involved in this pathway by mutant analysis as well as heterologous expression of the genes in yeast [PMID 9235894]. The first step of the pathways involves the cleavage of indole-3-glycerol phosphate into indole. This reaction is catalyzed by the indole-3-glycerol phosphate lyase BX1, an enzyme sharing sequence similarities with E.coli tryptophan synthase α-subunit [PMID 11106389, 9235894]. Indole is further hydroxylated to DIBOA by a series of four monooxygenases (Bx2 to Bx5) belonging to the cytochrome P450 family of proteins. All four oxygen atoms of DIMBOA were shown to be incorporated from molecular oxygen. These proteins are all very closely related but show a very high substrate specificity [PMID 9235894]. In rye (Secale cereale), the monooxygenase reactions were shown to be strictly dependent on NADPH [PMID 10385992]. Plants like maize that can produce DIMBOA have two additional step: one hydroxylation step and one methylation step at position C7 of DIBOA. The hydroxylation step is thought the be performed by a 2-oxoglutarate-dependent dioxygenase encoded by Bx6 in maize [PMID 12620350] and leading to the conversion of DIBOA into TRIBOA. Although Bx7 is tentatively thought to encode the methyltransferase responsible for the methylation of TRIBOA into DIMBOA, the enzyme has not yet been isolated and this gene's involvement in this pathway remains to be confirmed.
